Proposed OTA biosynthetic pathway, including intermediate metabolites and catalytic enzymes
A Consensus Ochratoxin A Biosynthetic Pathway: Insights from the Genome Sequence of Aspergillus ochraceus and a Comparative Genomic Analysis. Yan Wang, et al. Appl Environ Microbiol. 2018 Oct 1;84(19):e01009-18. PMC6146979, F5

Proposed OTA biosynthetic pathway, including intermediate metabolites and catalytic enzymes. The process of OTA biosynthesis was confirmed as follows. Starting from acetyl-CoA and malonyl-CoA, the first intermediate was biotransformed by the OtaA enzyme (a polyketide synthase); then it was catalyzed to OTβ (ochratoxin β) by OtaC. OTβ was linked with another substrate, l-phenylalanine, by the nonribosomal peptide synthetase OtaB to form OTB (ochratoxin B) as the penultimate biosynthetic step. Finally, OTB was chlorinated by the halogenase OtaD to produce OTA.
